Organisms with evidence: not recorded in this copy
Source: MetaCyc

Steps:
1. L-alanine + 5-oxooctanal <=> 8-aminooctan-4-one + pyruvate (EC 2.6.1.-)
   enzyme: L-alanine:5-ketooctanal aminotransferase B, gene not recorded; inhibited by glyoxylate (uncompetitive)
   enzyme: L-alanine:5-ketooctanal aminotransferase A, gene not recorded; inhibited by glyoxylate (uncompetitive), pyruvate (competitive)
2. 8-aminooctan-4-one => γ-coniceine + H2O (spontaneous)
3. H+ + γ-coniceine + NADPH => coniine + NADP+ (EC 1.5.1.-)
   enzyme: γ-coniceine reductase, gene not recorded
4. S-adenosyl-L-methionine + coniine => H+ + methylconiine + S-adenosyl-L-homocysteine (EC 2.1.1.-)
   enzyme: coniine methyltransferase, gene not recorded; inhibited by iodoacetamide, N-methylmaleimide, p-chloromercuribenzoate
5. γ-coniceine + oxygen + a reduced unknown electron carrier => conhydrinone + H2O + an oxidized unknown electron carrier (EC 1.14.99.-)
   enzyme: γ-coniceine hydroxylase, gene not recorded
   follows step 2
6. conhydrinone + a reduced unknown electron carrier => conhydrine + an oxidized unknown electron carrier (EC 1.1.99.-)
   enzyme: conhydrinone reductase, gene not recorded
7. γ-coniceine + a reduced unknown electron carrier + oxygen => 5-hydroxy-γ-coniceine + an oxidized unknown electron carrier + H2O + H+ (EC 1.14.99.-)
   enzyme: pseudo-conhydrine hydroxylase, gene not recorded
   follows step 2
8. 5-hydroxy-γ-coniceine + a reduced unknown electron carrier + H+ => pseudo-conhydrine + an oxidized unknown electron carrier (EC 1.5.5.-)
   enzyme: 5-hydroxy-γ-coniceine reductase, gene not recorded

Pathway name: γ-coniciene and coniine biosynthesis

Identifier: PWY-5748
Synonyms: γ-coniciene and coniine biosynthesis; hemlock alkaloids biosynthesis; piperidinic alkaloids biosynthesis
Pathway class: Alkaloid Biosynthesis
Expected taxonomic range: Liliopsida; Gunneridae
